dimethyl 2,3,5,6-tetrachloroterephthalate
Dreissena polymorpha, Comparative Toxicogenomics Database, MeSH C007220

Dimethyl 2,3,5,6-tetrachloroterephthalate results in increased expression of mRNA:
- ABCB1, ABCC1 (PMID 22819804)
